Reaction: Phosphatidylethanolamine dioctadec 11E enoyl n C181 trans (MNXM1093886) = Phosphatidylethanolamine (dioctadec-11-enoyl, n-C18:1) (MNXM2150)
Not balanced or not checked.
Compounds:
- Phosphatidylethanolamine dioctadec 11E enoyl n C181 trans (MNXM1093886; biggM:pe181e11)
- Phosphatidylethanolamine (dioctadec-11-enoyl, n-C18:1) (MNXM2150; biggM:pe181), C41H78NO8P, charge 0, SMILES CCCCCCC=CCCCCCCCCCC(=O)OCC(COP(=O)([O-])OCC[NH3+])OC(=O)CCCCCCCCCC=CCCCCCC

The same reaction in each source database:
- BiGG: Phosphatidylethanolamine  dioctadec  11E  enoyl  n C181 trans = Phosphatidylethanolamine (dioctadec-11-enoyl, n-C18:1)

Names: Esterified fatty acid cistrans isomerase pe181

Source identifiers: BiGG PLCTI2
MetaNetX MNXR161047
